Curated chemical-gene interactions, Comparative Toxicogenomics Database
Organism: Chrysemys picta bellii

The compound results in increased expression of mRNA:
- ND4, ND5 (PMID 28159858)

Compound: Estradiol (MeSH D004958)
